YRM1 regulon
Saccharomyces cerevisiae S288c, YEASTRACT+

Systematic name: YOR172W
Product: Yrm1p
Targets: 11 genes: 0 with DNA binding evidence, 11 with expression evidence, 0 with both
Sign: positive means that the factor raises the gene's expression

Microarray analysis - wt vs TF mutant (indirect evidence; Onda 2004, PMID 15145054). Strain S288c. Condition: YPGal + Adenine. Genes positively regulated (2):
SNQ2, YOR1

Microarray analysis - wt vs TF mutant (indirect evidence; Hazelwood 2010, PMID 19915041). Strain CEN.PK113-5D. Condition: 0.2 g.l-1 hop iso-ALFA-acids,. Genes positively regulated (9):
TVS1, ISC1, RTS3, AZR1, PAN1, HMS2, TPO1, ICT1, YAT1
